Pathway: tricarboxylic acid cycle
Organism: Pseudomonas putida (strain GB-1)

Class: Carbohydrate metabolism

Sub-pathway: succinate from succinyl-CoA (ligase route)
Step 1 of 1: Succinate--CoA ligase [ADP-forming] subunit beta, gene sucC (PputGB1_3757), UniProt B0KNW8, EC 6.2.1.5
  succinyl-CoA + ADP + phosphate => succinate + ATP + CoA [RHEA:17661]
  succinyl-CoA + GDP + phosphate => GTP + succinate + CoA [RHEA:22120]
  Cofactors: Mg(2+)
  Function: Succinyl-CoA synthetase functions in the citric acid cycle (TCA), coupling the hydrolysis of succinyl-CoA to the synthesis of either ATP or GTP and thus represents the only step of substrate-level phosphorylation in the TCA. The beta subunit provides nucleotide specificity of the enzyme and binds the substrate succinate, while the binding sites for coenzyme A and phosphate are found in the alpha subunit.
  Evidence for the pathway: by sequence model
